A KEGG ortholog group

Functional classification
  KEGG Orthology (KO) > Brite Hierarchies > Protein families: genetic information processing > Transcription factors
  Transcription factors > Prokaryotic type > Helix-turn-helix > Other families

The ortholog described above: putative transcriptional regulator
KEGG ortholog K07731

Cross-references
  COG: COG1709
